Reaction: (3S,11Z)-3-hydroxyhexadec-11-enoyl-CoA = (2E,11Z)-hexadec-2,11-dienoyl-CoA + H2O
Mass and charge balanced.

The same reaction in each source database:
- MetaCyc: (3S,11Z)-3-hydroxyhexadec-11-enoyl-CoA <=> (2E,11Z)-hexadec-2,11-dienoyl-CoA + H2O
- ModelSEED: (11Z)-(S)-3-hydroxyhexadec-11-enoyl-CoA = H2O + (2E,11Z)-hexadec-2,11-dienoyl-CoA

Names: enoyl-CoA hydratase
EC numbers: 4.2.1.17 (enoyl-CoA hydratase)
Source identifiers: MetaCyc RXN-16558, ModelSEED rxn45240
MetaNetX MNXR120191
